Ligand: INSL3
Type: peptide

Targets:
- RXFP1 [RXFP1] (agonist, full agonist; pKi 5.7; human; PMID 23303914)
- RXFP2 [RXFP2] (agonist, full agonist; pKd 10.4; human; PMID 18434306)
- RXFP2 [RXFP2] (agonist, full agonist; pKi 9.3-9.7; human; PMID 15649866, 18434306)